7-Methoxypradimicinone II
KEGG compound C06781

Properties
- Formula: C29H25NO12
- Exact mass: 579.1377
- Mol weight: 579.5083

Classification
- Lipids > PK  Polyketides > PK13 Aromatic polyketides > PK1312 Other aromatic polyketides

Cross-references
- PubChem: 9001
- ChEBI: 2270
- NIKKAJI: J436.941F
